A compound

## Properties
Formula: C45H74O18
Exact mass: 902.4875
Mol weight: 903.0583

The compound described above: Asparasaponin II
KEGG compound C17470

## Cross-references
PubChem: 96023818
ChEBI: 81112
